Compound: 2,5-Dioxopentanoate
KEGG compound C00433
Also called: 2-Oxoglutarate semialdehyde

[Properties]
  Formula: C5H6O4
  Exact mass: 130.0266
  Mol weight: 130.10

[Reactions]
  2,5-Dioxopentanoate + NADP+ + H2O <=> 2-Oxoglutarate + NADPH + H+ (R00264, EC 1.2.1.26, 1.2.1.3)
  2-Dehydro-3-deoxy-L-arabinonate <=> 2,5-Dioxopentanoate + H2O (R02278, EC 4.2.1.43)
  5-Dehydro-4-deoxy-D-glucarate <=> 2,5-Dioxopentanoate + H2O + CO2 (R02279, EC 4.2.1.41)
  1-Pyrroline-4-hydroxy-2-carboxylate + H2O <=> 2,5-Dioxopentanoate + Ammonia (R02280, EC 3.5.4.22)
  2-Dehydro-3-deoxy-D-xylonate <=> 2,5-Dioxopentanoate + H2O (R09186, EC 4.2.1.141)
  2-Oxo-4-hydroxy-5-aminovalerate <=> 2,5-Dioxopentanoate + Ammonia (R09253)
  2,5-Dioxopentanoate + NAD+ + H2O <=> 2-Oxoglutarate + NADH + H+ (R11768, EC 1.2.1.-)

[Pathways]
  Pentose and glucuronate interconversions (map00040)
  Ascorbate and aldarate metabolism (map00053)
  D-Amino acid metabolism (map00470)
  Metabolic pathways (map01100)

[Modules]
  Hydroxyproline degradation, trans-4-hydroxy-L-proline => 2-oxoglutarate (M00948)

[Cross-references]
  PubChem: 3722
  ChEBI: 17415
  PDB-CCD: DO4[PDBj]
  J-GLOBAL: J2.593.782A
